A lipid-related gene of Rattus norvegicus (LIPID MAPS Proteome Database).

EC Number: 3.1.1.4
Summary: has Ca2+ independent phospholipase A2 activity; may play a role in regulating transmembrane ionic fluxes in pancreatic beta cells [RGD, Feb 2006]
Catalytic Activity: Phosphatidylcholine + H(2)O = 1- acylglycerophosphocholine + a carboxylate.
Enzyme Regulation: Inhibited by calcium-activated calmodulin
Function: Catalyzes the release of fatty acids from phospholipids. It has been implicated in normal phospholipid remodeling, nitric oxide-induced or vasopressin-induced arachidonic acid release and in leukotriene and prostaglandin production. May participate in fas mediated apoptosis and in regulating transmembrane ion flux in glucose-stimulated B-cells. Has a role in cardiolipin (CL) deacylation. Required for both speed and directionality of monocyte MCP1/CCL2-induced chemotaxis through regulation of F- actin polymerization at the pseudopods (By similarity)
Similarity: Contains 1 patatin domain
Similarity: Contains 7 ANK repeats. {ECO:0000255 PROSITE- ProRule:PRU00023}.
Subcellular Location: Isoform Long: Membrane ; Peripheral membrane protein. Note=Recruited to the membrane- enriched pseudopod upon MCP1/CCL2 stimulation in monocytes
Subcellular Location: Isoform Short: Cytoplasm .
Tissue Specificity: Found in brain, lung, spleen, kidney, liver, heart and skeletal muscle.
KEGG pathways: alpha-Linolenic acid metabolism; Arachidonic acid metabolism; Ether lipid metabolism; Fc gamma R-mediated phagocytosis; Glycerophospholipid metabolism; Inflammatory mediator regulation of TRP channels; Linoleic acid metabolism; Metabolic pathways; Ras signaling pathway; Vascular smooth muscle contraction
Reactome pathways: Acyl chain remodeling of CL; Acyl chain remodelling of PC; Acyl chain remodelling of PE; Fcgamma receptor (FCGR) dependent phagocytosis; Glycerophospholipid biosynthesis; Immune System; Innate Immune System; Metabolism; Metabolism of lipids and lipoproteins; Phospholipid metabolism; Role of phospholipids in phagocytosis
GO function: ATP-dependent protein binding (IDA); calcium-independent phospholipase A2 activity (IDA)
GO process: cardiolipin biosynthetic process (IEA); chemotaxis (IEA); lipid catabolic process (IEA); maternal process involved in female pregnancy (IEP); memory (IMP); negative regulation of synaptic transmission, glutamatergic (IMP); positive regulation of arachidonic acid secretion (IMP); positive regulation of ceramide biosynthetic process (IDA); positive regulation of cytosolic calcium ion concentration (IMP); positive regulation of exocytosis (IMP); positive regulation of insulin secretion involved in cellular response to glucose stimulus (IDA); positive regulation of protein kinase C signaling (IMP); positive regulation of protein phosphorylation (IDA); positive regulation of release of cytochrome c from mitochondria (IDA); positive regulation of vasodilation (IMP); regulation of store-operated calcium channel activity (IMP); response to endoplasmic reticulum stress (IDA); urinary bladder smooth muscle contraction (IMP)
GO component: cytosol (IDA); mitochondrial inner membrane (TAS); mitochondrion (IDA)
Domains: Acyl transferase/acyl hydrolase/lysophospholipase; Ankyrin repeat; Ankyrin repeat-containing domain; Patatin/Phospholipase A2-related

This is Pla2g6, phospholipase A2, group VI (cytosolic, calcium-independent) (Rattus norvegicus).